# Rdh7, retinol dehydrogenase 7 (Rattus norvegicus)

Lipid-related gene in the LIPID MAPS Proteome Database (LMP013416). Gene ID 360420. UniProt P55006.

Synonyms: Rdh3; RoDH(III); RGD1307178;
Alternate names: retinol dehydrogenase 7; RODH I; RODH III; retinol dehydrogenase 3; retinol dehydrogenase type III; hypothetical gene supported by NM_133543;
Map Location: 7q22
EC Number: 1.1.1.105
Summary: catalyzes the first step in retinoic acid biogenesis [RGD, Feb 2006]
Catalytic Activity: All-trans-retinol-[cellular-retinol-binding- protein] + NAD(+) = all-trans-retinal-[cellular-retinol-binding- protein] + NADH.
Function: Acts on retinol bound on cellular retinol-binding protein (CRBP).
Pathway: Cofactor metabolism; retinol metabolism.
Similarity: Belongs to the short-chain dehydrogenases/reductases (SDR) family
Subcellular Location: Microsome. Endoplasmic reticulum .
KEGG pathways: Metabolic pathways; Retinol metabolism
GO function: retinol dehydrogenase activity (IEA)
GO process: retinol metabolic process (IEA)
GO component: endoplasmic reticulum (IEA)
Domains: Glucose/ribitol dehydrogenase; NAD(P)-binding domain; Short-chain dehydrogenase/reductase SDR; Short-chain dehydrogenase/reductase, conserved site